ogg1 (ZFIN:ZDB-GENE-070112-932)
Organism: Danio rerio
Type: Gene Ontology causal activity model

Annotated activities:
- ogg1 acts causally upstream of or within heart rudiment development [PMID 23892003]
- ogg1 acts causally upstream of or within regulation of neuron projection development [PMID 24075420]
- ogg1 acts causally upstream of or within brain development [PMID 24075420]
- ogg1 acts causally upstream of or within cardiac muscle cell development [PMID 23892003]
- ogg1 acts causally upstream of or within negative regulation of neuron apoptotic process [PMID 24075420]